Organism: Escherichia coli K-12 MG1655
EC: 2.3.1.242
Location: Cell inner membrane; Single-pass membrane protein (Potential)
General function: Involved in transferase activity, transferring acyl groups
Specific function: Specific function unknown

Reactions
Hexadecenoyl-[acyl-carrier protein] + KDO(2)-lipid IV(A) <=> (9Z)-Hexadec-9-enoyl-KDO2-lipid IV(A) + Acyl-carrier protein
a-Kdo-(2->4)-a-Kdo-(2->6)-lipid IVA + a palmitoleoyl-[acp] => KDO2-(palmitoleoyl)-lipid IVA + a holo-[acyl-carrier protein]
cis-hexadec-9-enoyl-[acyl-carrier protein] (n-C16:1) + KDO(2)-lipid IV(A) => acyl carrier protein + KDO(2)-lipid IV(A) with palmitoleoyl

Pathways
lipopolysaccharide biosynthesis III (PW002059)

Metabolites
a-Kdo-(2->4)-a-Kdo-(2->6)-lipid IVA; KDO(2)-lipid IV(A); KDO2-(palmitoleoyl)-lipid IVA

Gene Ontology
Component: cell part; cell wall; external encapsulating structure; Gram-negative-bacterium-type cell wall; integral to membrane; intrinsic to membrane; membrane part; peptidoglycan-based cell wall
Function: acyltransferase activity; catalytic activity; transferase activity; transferase activity, transferring acyl groups; transferase activity, transferring acyl groups other than amino-acyl groups
Process: carbohydrate metabolic process; lipopolysaccharide core region biosynthetic process; metabolic process; oligosaccharide biosynthetic process; oligosaccharide metabolic process; primary metabolic process

References
PMID 9278503, PMID 16738553, PMID 9205837

Protein: Protein ddg (ddg, b2378, UniProt P0ACV2)